The vagus afferent nerve conveying gastric-derived ghrelin signals
Ghrelin–LEAP2 interactions along the stomach–liver axis. Katsuya Sakai, et al. Endocr J. 2025 Apr 1;72(4). PMC11997273, F2

Vagal afferent neurons are located in the bilateral NG neurons. Ghrelin activates the Gαi-PI3K-Erk1/2-KATP pathway in NG neurons, and evokes potassium currents, thereby causing hyperpolarization. By contrast, GLP-1 induces depolarization. Ghrelin and GLP-1 regulate feeding through their opposing effects on the cellular excitability of vagal afferent neurons. ARC, arcuate nucleus; NG, nodose ganglion; NTS, nucleus tractus solitarius

Candidate Homo sapiens genes, from OCR of the figure and alias matching: ARC, NTS, GHSR
